# (2,5-Anhydro-Man)1 (GlcN)2 (LIdoA)2 (S)8
KEGG glycan G06098

Properties
  Mass: 1477.2
  Composition: (2,5-Anhydro-Man)1 (GlcN)2 (LIdoA)2 (S)8
